Imbalance of the intestinal microbiota causes a reduction in short-chain fatty acids (SCFAs) and, consequently, in brain neuroplasticity
Bridging the Gut Microbiota and the Brain, Kidney, and Cardiovascular Health: The Role of Probiotics. Milena Rosa Lopes, et al. Probiotics Antimicrob Proteins. 2025 Sep 6;18(3). PMC13176062, F2

The imbalance of the intestinal microbiota causes a reduction in short-chain fatty acids (SCFAs) and, consequently, in brain neuroplasticity. Furthermore, chronic and acute stress causes intestinal inflammatory disorders. In addition, traumatic brain injury (TBI) interferes with renal homeostasis. It causes acute kidney injury (AKI), and, in this relationship between the kidney and brain, the dysregulation of metabolism in chronic kidney disease (CKD) promotes dementia. Furthermore, intestinal bacterial imbalance promotes CKD progression and impaired intestinal barrier function. Furthermore, the imbalance in brain natriuretic peptide (BNP) produced by the heart interferes with kidney diseases, and the stenosis that CKD or AKI can cause promotes an increase in blood pressure by the renin–angiotensin–aldosterone system (RAAS). Additionally, the unbalanced intestine promotes the release of trimethylamine N-oxide (TMAO), which contributes to the proliferation of atheroma plaques that lead to heart failure, and, in a double pathway, heart failure is associated with a lack of intestinal motility. Downwards arrow (↓), decrease; Upwards arrow (↑), increase; FFAs, free fatty acids; TG, triglycerides; GLUT, glucose transporter; PDK4, pyruvate dehydrogenase kinase 4; PDH, Pyruvate Dehydrogenase; PPARγ, peroxisome proliferator-activated receptor gamma; CPT1, carnitine palmitoyltransferase 1; TNF-α, tumor necrosis factor-alpha; IL, interleukin; GLP-1, glucagon-like peptide one; HbA1c, glycated hemoglobin
